Phospho-myo-inositol-capped LAM
KEGG glycan G13116
Also called: PILAM; (Araf)17 (Man)7 (acyl)2 (Ino-P)4

[Properties]
  Composition: (Araf)17 (Man)7 (acyl)2 (Ino-P)4

[Pathways]
  Lipoarabinomannan (LAM) biosynthesis (map00571)
  Metabolic pathways (map01100)

[References]
  Nigou J et al. Lipoarabinomannans: from structure to biosynthesis. Biochimie 85:153-66 (2003) PMID:12765785
  Angala SK et al. Covalent modifications of polysaccharides in mycobacteria. Nat Chem Biol 14:193-198 (2018) PMID:29443974
